L-3-Cyanoalanine (cpd01651) in ModelSEED biochemistry

formula C4H6N2O2, charge 0, mass 114.0; SMILES N#CC[C@H]([NH3+])C(=O)[O-]; InChIKey BXRLWGXPSRYJDZ-VKHMYHEASA-N

Synonyms: (2S)-2-ammonio-3-cyanopropanoate; (2S)-2-azaniumyl-3-cyanopropanoate; 3-Cyano-L-alanine; 3-cyano-L-alanine; 3-cyanoalanine; L-beta-Cyanoalanine; cyano-L-alanine

KEGG C02512; MetaCyc CPD-603; ChEBI 77860

Formed in:
- L-Asparagine <=> H2O + L-3-Cyanoalanine (rxn00937, EC 4.2.1.65)
- HCN + Cysteine => H+ + H2S + L-3-Cyanoalanine (rxn02041, EC 4.4.1.9)
- L-Cysteine + HCN => H+ + H2S + L-3-Cyanoalanine (rxn02516, EC 4.4.1.9)
- L-2,4-Diaminobutyrate => 5 H+ + L-3-Cyanoalanine (rxn02793)
- 3-Aminopropiononitrile => L-3-Cyanoalanine (rxn07121)
- HCN + D-Cysteine => H+ + H2S + L-3-Cyanoalanine (rxn15370, EC 4.4.1.9)
- HCN + Cysteine => ADP + H2S + L-3-Cyanoalanine (rxn31670, EC 4.4.1.9)
- L-3-Cyanoalanine [inside] <=> L-3-Cyanoalanine [outside] (rxn31937)
Consumed in:
- 2 H2O + L-3-Cyanoalanine <=> NH3 + L-Aspartate (rxn00343, EC 3.5.5.4)
- L-Glutamate + L-3-Cyanoalanine <=> H2O + gamma-Glutamyl-beta-cyanoalanine (rxn02791, EC 2.3.2.2)
- L-Glutamate + H+ + L-3-Cyanoalanine <=> H2O + CO2 + gamma-Glutamyl-3-aminopropiononitrile (rxn02792, EC 2.3.2.2)
- H+ + L-3-Cyanoalanine => CO2 + 3-Aminopropiononitrile (rxn04465, EC 4.1.1.-)
- L-3-Cyanoalanine => NH3 + L-Aspartate (rxn30587, EC 3.5.5.4-)
- H+ + L-3-Cyanoalanine + DL-Glutamate <=> H2O + CO2 + gamma-Glutamyl-3-aminopropiononitrile (rxn31443)